MNXR194802: molybdenum cofactor guanylyltransferase

Reaction: MobA + apoTorA = Enzyme-ligand complex
Not balanced or not checked.
EC numbers: 2.7.7.77 (molybdenum cofactor guanylyltransferase)

The same reaction in each source database:
- SABIO-RK 15342: MobA + apoTorA = Enzyme-ligand complex
